(31R)-8,12-diethyl-71-hydroxybacteriochlorophyllide c (cpd31911) in ModelSEED biochemistry

formula C35H37MgN4O5, charge -1, mass 616.998; SMILES CCC1=C(CO)C2=Cc3c([C@@H](C)O)c(C)c4[n]3[Mg]35<-[N]2=C1C=c1c(CC)c2c([n]13)=C(CC2=O)C1=[N]->5C(=C4C)[C@@H](C)[C@@H]1CCC(=O)[O-]

MetaCyc CPD-18874

Formed in:
- H2O + S-Adenosyl-L-methionine + (31R)-8,12-diethylbacteriochlorophyllide c <=> L-Methionine + H+ + 5'-Deoxyadenosine + (31R)-8,12-diethyl-71-hydroxybacteriochlorophyllide c (rxn44418)
Consumed in:
- H2O + S-Adenosyl-L-methionine + (31R)-8,12-diethyl-71-hydroxybacteriochlorophyllide c <=> L-Methionine + H+ + 5'-Deoxyadenosine + (31R)-8,12-diethyl-71,71-dihydroxybacteriochlorophyllide c (rxn40823)